Target: DMAP1
Organism: Homo sapiens
Identifier: Q9NPF5
Protein name: DNA methyltransferase 1-associated protein 1

Regulation collected from pathway and interaction resources:
- MDGA2 (MAM domain-containing glycosylphosphatidylinositol anchor protein 2) activates DMAP1 [SIGNOR; PMID 26206665]
- SRC (Proto-oncogene tyrosine-protein kinase Src) inhibits DMAP1 [PhosphoSite, REACH, SIGNOR, Sparser; PMID 30553276]
- Signalling regulators without a cited paper, each acts on DMAP1: CDK2 [HPRD, PhosphoSite, iPTMnet, phosphoELM]
- BRD4 (Bromodomain-containing protein 4) induces transcription of DMAP1 [IntAct; PMID 24360279]
- Phosphorylation at Tyr246 by SRC [PhosphoSite, REACH, SIGNOR, Sparser; PMID 30553276]
- Phosphorylation at Thr445 by CDK2 [HPRD, PhosphoSite, phosphoELM]
- Phosphorylation at Ser448 by CDK2 [HPRD, PhosphoSite]
- Binding partners, no direction known: ACTL6A [HINT, InnateDB, SPIKE; PMID 12963728, 33961781, 38331872, 14966270, 17145710]; DNMT1 [HINT, HPRD, Lit-BM-17; PMID 10888872, 33961781]; EPC1 [HINT, InnateDB; PMID 27153538, 33961781, 14966270]; ING3 [HINT, InnateDB; PMID 14966270, 26496610, 33961781]; MORF4L1 [HINT, HuRI, InnateDB, IntAct; PMID 33961781, 14966270, 32296183]; MRGBP [HINT, HPRD, SPIKE; PMID 12963728, 15647280, 16230350, 33961781, 17145710]; RGS6 [HPRD, Lit-BM-17; PMID 14734556]; RUVBL1 [HINT, InnateDB, SPIKE; PMID 16230350, 33961781, 14966270, 17145710]; RUVBL2 [HINT, InnateDB, SPIKE; PMID 16230350, 33961781, 35271311, 14966270, 17145710]; SRCAP [HINT, InnateDB; PMID 33961781, 38331872, 14966270]; TRRAP [HINT, InnateDB; PMID 26496610, 33961781, 14966270]; TSG101 [HINT, HPRD, Lit-BM-17, SPIKE; PMID 10888872, 15033475, 17145710]; URI1 [HPRD, Lit-BM-17; PMID 15367675]; VPS72 [HINT, InnateDB, SPIKE; PMID 15647280, 33961781, 14966270, 17145710]; YEATS4 [HINT, InnateDB; PMID 26496610, 33961781, 38331872, 14966270]; ZNHIT1 [HINT, SPIKE; PMID 15647280, 16230350, 33961781, 17145710]

Intercellular roles and location: intracellular